SIT4-SAP190 phosphatase complex
Organism: Saccharomyces cerevisiae S288C
Complex Portal accession: CPX-1866
Also called: SIT4 holoenzyme complex

Forms in response to nutrient deprivation, mediates G1 to S cell cycle progression and a number of signaling events controlled by the target of rapamycin TOR signaling cascade including growth, budding, NCR gene expression and Gcn2-regulated translation.

Gene Ontology: protein serine/threonine phosphatase activity (GO:0004722); G1/S transition of mitotic cell cycle (GO:0000082); protein serine/threonine phosphatase complex (GO:0008287)

Components:
- manganese(2+) (CHEBI:29035), 2 copies
- SIT4 (Serine/threonine-protein phosphatase PP1-1, UniProt P20604)
- SAP190 (SIT4-associating protein SAP190, UniProt P36123)

EC: 3.1.3.16
Rhea reactions: RHEA:20629, RHEA:47004
Evidence: physical interaction evidence used in manual assertion (ECO:0000353); intact:EBI-2652516
References: PMID 19749176